Automatic matches of the figure's words to Homo sapiens gene names (unchecked): NSD1, WNT10B, CTNNB1

Caption: The mechanism scheme uncovers that CRISPR/Cas9-mediated knockout of NSD1 promotes H3K27me3 methylation and inhibits Wnt10b transcription, thereby suppressing activation of the Wnt/β-catenin signaling pathway
Paper: CRISPR/Cas9-mediated knockout of NSD1 suppresses the hepatocellular carcinoma development via the NSD1/H3/Wnt10b signaling pathway. Shuhua Zhang, et al. J Exp Clin Cancer Res. 2019;38:467. PMC6854717, F6
Pathway figure: Mechanism scheme uncovers that CRISPR/Cas9-mediated knockout of NSD1 promotes H3K27me3 methylation and inhibits Wnt10b transcription, thereby suppressing activation of the Wnt/Beta-catenin signaling pathway
